Pathway figure: PRD-Containing Virulence Regulators (PCVRs) in Pathogenic Bacteria
Paper: PRD-Containing Virulence Regulators (PCVRs) in Pathogenic Bacteria. Joseph S. Rom, et al. Front Cell Infect Microbiol. 2021;11:772874. PMC8560693, F1

Caption: The PTS system. Depicted is a generalized schematic of the PTS that exists in Firmicutes. Phosphates are transferred across conserved histidine residues on EI, HPr, and EIIA. A conserved cysteine serves as the site of phosphorylation on EIIB (asterisk indicates an exception to this in mannose-specific EIIBs which are phosphorylated on a histidine). Major regulatory pathways diverging from the pathway include PCVRs which are putatively controlled through phosphorylation on PRD histidine residues by HPr and/or EIIB proteins as well as carbon catabolite repression through phospho-Ser-HPr. The transition of unphosphorylated HPr to phospho-Ser-HPr is initiated by abundance of ATP as well as the activation of HPr K/P by fructose-1,6-bisphosphate (FBP). HPr K/P can also transfer the phosphate from phospho-Ser-HPr by moving it from HPr to a substrate phosphate (Pi), resulting in the formation of pyrophosphate (PPi).
